EC 4.1.1.76: arylmalonate decarboxylase (BRENDA) (part 1 of 3)
Reaction: 2-aryl-2-methylmalonate = 2-arylpropanoate + CO2
Class: Lyases > Carbon-carbon lyases > Carboxy-lyases
Synonyms: AMDase, Arylmalonate decarboxylase, Arylmalonate decarboxylase (Alcaligenes bronchisepticus strain KU 1201), Decarboxylase, arylmalonate, Decarboxylase, arylmalonate (Bordetella bronchiseptica clone pAMD100 reduced), Decarboxylase, arylmalonate (Bordetella bronchiseptica strain KU1201 reduced)

Protein in Bordetella bronchiseptica: KU 1201 [Miyamoto 1992a, Miyamoto 1992b]; mutant enzymes Cys101Ser, Cys148Ser, Cys171Ser and Cys188Ser [Miyazaki 1997]; studied in [Kawasaki 1997, Fukuyama 1999, Terao 2003, Matoishi 2000, Ijima 2005, Terao 2006a, Terao 2006b, Terao 2007a, Miyamoto 2007a, Terao 2007b, Wong 2010]; Q05115 (KU 1201) [Matoishi 2004, Tamura 2008]; Q05115 [Nakasako 2008, Kuettner 2008, Okrasa 2009, Obata 2010, Miyauchi 2011, Kourist 2011, Lind 2014, Gassmeyer 2016, Lewin 2015, Assmann 2017]; A0A0H3LJU9, Q05115 (A0A0H3LJU9: RB50; Q05115: KU1201) [Okrasa 2008]
Reaction and mechanism in Bordetella bronchiseptica: 2-aryl-2-methylmalonate = 2-arylpropanoate + CO2 (a hydrophobic interaction between the enzyme and its substrate via their aromatic rings is especially important for the enzyme function) [Kawasaki 1997]
Natural substrates and products in Bordetella bronchiseptica: 2-aryl-2-methylmalonate -> 2-arylpropionate + CO2 (product: optically active) [Nakasako 2008]; 2-aminophenylmalonate -> ? [Tamura 2008]; 2-aryl-2-methylmalonate -> 2-arylpropionate + CO2 [Tamura 2008, Okrasa 2008, Kuettner 2008]; 2-hydroxymalonate -> ? [Tamura 2008]; 2-phenylmalonate -> 2-phenylacetate + CO2 [Tamura 2008]; alpha-aryl-alpha-methylmalonate -> alpha-arylpropionate + CO2 [Okrasa 2008]; 2-aryl-2-methylmalonate + H+ -> 2-arylpropionate + CO2 [Lewin 2015]
Substrates and products in Bordetella bronchiseptica: 1-Naphthylmalonate -> ? [Miyamoto 1992a]; 2-Naphthylmalonate -> ? [Miyamoto 1992a]; 2-Thienylmalonate -> ? [Miyamoto 1992a]; alpha-Methyl-alpha(2-thienyl)malonate -> ? [Miyamoto 1992a]; alpha-Methyl-alpha-phenylmalonate -> ? [Miyamoto 1992a]; m-Chlorophenylmalonate -> ? [Miyamoto 1992a]; m-Fluorophenylmalonate -> ? [Miyamoto 1992a]; o-Chlorophenylmalonate -> ? [Miyamoto 1992a]; o-Fluorophenylmalonate -> ? [Miyamoto 1992a]; p-Chlorophenylmalonate -> ? [Miyamoto 1992a]; p-Fluorophenylmalonate -> ? [Miyamoto 1992a]; p-Methoxyphenylmalonate -> ? [Miyamoto 1992a]; p-Methylphenylmalonate -> ? [Miyamoto 1992a]; Phenylmalonate -> Phenylacetate + CO2 [Miyamoto 1992a, Miyamoto 1992b, Miyazaki 1997, Kawasaki 1997, Matoishi 2004, Terao 2006a, Terao 2007a, Miyamoto 2007a, Terao 2007b, Okrasa 2008]; 2-phenyl-2-fluoromalonate -> (R)-alpha-fluorophenylacetic acid + CO2 (product: 99% enantiomeric excess) [Fukuyama 1999]; 2-(2-fluoro-4-biphenyl)-2-methylmalonate -> (R)-alpha-methyl-alpha-(2-fluoro-4-biphenyl)propionate + CO2 trivial name (R)flurbiprofen, 92% enantiomeric excess [Terao 2003]; 2-phenyl-2-methylmalonate -> (2R)-phenylpropionate + CO2 more than 99% enantiomeric excess [Matoishi 2000]; methyl(2-naphthyl)malonic acid -> (2R)-2-(2-naphthyl)propanoic acid + CO2 [Ijima 2005]; methyl(2-thienyl)malonic acid -> (2S)-2-(2-thienyl)propanoic acid + CO2 [Ijima 2005]; alpha-methyl-alpha-(alpha-thienyl)malonate -> alpha-(alpha-thienyl)propionate + CO2 [Terao 2006a, Terao 2007b]; alpha-methyl-alpha-(beta-naphthyl)malonate -> alpha-(beta-naphthyl) propionate + CO2 [Terao 2006a, Terao 2007b]; alpha-methyl-alpha-(alpha-thienyl)malonate -> alpha-(alpha-thienyl)propionate + CO2 (350% activity compared to phenylmalonate, mutant enzyme G74C) [Terao 2006b]; alpha-methyl-alpha-(beta-naphthyl)malonate -> alpha-(beta-naphthyl) propionate + CO2 (720% activity compared to phenylmalonate, mutant enzyme G74C) [Terao 2006b]; alpha-phenylbutyrate -> ? (23% activity compared to phenylmalonate, mutant enzyme G74C) [Terao 2006b]; mandelate -> ? (14% activity compared to phenylmalonate, mutant enzyme G74C) [Terao 2006b]; mutant enzyme G74C is unable to use iso-propyl, n-propyl, as well as carboxylic acid derivatives, such as alcohol, amide, nitrile, and esters as substrates [Terao 2006b]; phenylglycine -> ? (5% activity compared to phenylmalonate, mutant enzyme G74C) [Terao 2006b]; Phenylmalonate -> Phenylacetate + CO2 (100% activity, mutant enzyme G74C) [Terao 2006b]
Substrates and products in Bordetella bronchiseptica: [2-(2-oxoethyl)phenyl]propanedioate -> 2-hydroxy-2,3-dihydro-1H-indene-1-carboxylate + CO2 (aldole reaction) [Terao 2007a]; alpha-methyl-alpha-(beta-naphthyl)malonate -> alpha-(beta-naphthyl)propionate + CO2 [Miyamoto 2007a]; 2(thien-2-yl) malonate -> ? + CO2 [Okrasa 2008]; 2-methyl-2-(naphthalen-2-yl)malonate -> 2-(naphthalen-2-yl)propionate + CO2 [Okrasa 2008]; 2-methyl-2-(thien-2-yl)malonate -> 2-(thien-2-yl)propionate + CO2 [Okrasa 2008]; 2-methyl-2-phenylmalonate -> 2-phenylpropanoate + CO2 [Okrasa 2008]; 2-phenyl-2-methylmalonate -> (2R)-phenylpropionate + CO2 [Okrasa 2008, Wong 2010]; (1E)-but-1-en-1-yl(methyl)propanedioic acid -> (2S,3Z)-2-methylhex-3-enoic acid + CO2 [Okrasa 2009]; 2-amino-2-vinylmalonate -> (R)-vinylglycine + CO2 [Okrasa 2009]; 2-hydroxy-2-phenylmalonic acid -> (2S)-hydroxy(phenyl)ethanoic acid + CO2 [Okrasa 2009]; 2-hydroxy-2-phenylmalonic acid -> ? + CO2 [Okrasa 2009]; 2-vinyl-2-methylmalonic acid -> (2S)-2-methylbut-3-enoic acid + CO2 [Okrasa 2009]; 2-vinyl-2-methylmalonic acid -> ? + CO2 [Okrasa 2009]; amino(phenyl)propanedioic acid -> (2S)-amino(phenyl)ethanoic acid + CO2 [Okrasa 2009]; hydroxy(2-methylprop-1-en-1-yl)propanedioic acid -> (2S)-2-hydroxy-4-methylpent-3-enoic acid + CO2 [Okrasa 2009]; hydroxy[(1E)-prop-1-en-1-yl]propanedioic acid -> (2S)-2-hydroxybut-3-enoic acid + CO2 [Okrasa 2009]; methyl(2-methylprop-1-en-1-yl)propanedioic acid -> (2S)-2,4-dimethylpent-3-enoic acid + CO2 [Okrasa 2009]; methyl(phenyl)propanedioic acid -> (2S)-2-phenylpropanoic acid + CO2 [Okrasa 2009]; methyl[(1E)-prop-1-en-1-yl]propanedioic acid -> (2S,3Z)-2-methylpent-3-enoic acid + CO2 [Okrasa 2009]; Phenylmalonate -> Phenylacetate + CO2 (best substrate) [Okrasa 2009]; 2-aryl-2-methylmalonate -> (2R)-arylpropionate + CO2 [Obata 2010, Assmann 2017]; (6-methoxynaphthalen-2-yl)(methyl)propanedioic acid -> (R)-2-(6-methoxynaphthalen-2-yl)-2-methylpropanoic acid + CO2 [Miyauchi 2011]; 2-aryl-2-methylmalonate -> 2-arylpropionate + CO2 [Miyauchi 2011, Kourist 2011]; 2-phenylmalonate -> 2-phenylacetate + CO2 [Miyauchi 2011]; methyl(naphthalen-2-yl)propanedioic acid -> (R)-2-methyl-2-(naphthalen-2-yl)propanoic acid + CO2 [Miyauchi 2011]; methyl(phenyl)propanedioic acid -> (2R)-2-phenylpropanoic acid + CO2 [Miyauchi 2011]; 2-methyl-2-(4-isobutylphenyl)malonic acid is not a substrate of wild type AMDase [Kourist 2011]; 2-methyl-2-phenylmalonate -> 2-phenylpropanoate + CO2 (the enantioselectivity in the case of 2-methyl-2-phenylmalonate substrate is dictated already in the substrate binding, because only one binding mode is energetically accessible) [Lind 2014]
Substrates and products in Bordetella bronchiseptica: 2-methyl-2-vinylmalonic acid -> (2S)-2-methylbut-3-enoic acid + CO2 (for the small 2-methyl-2-vinylmalonate substrate, both the binding and the following transition states contribute to the enantioselectivity) [Lind 2014]; reaction follows a mechanism in which decarboxylation of the substrate first takes place, followed by a stereoselective protonation by a cysteine residue. The enediolate intermediate and the transition states are stabilized by a number of hydrogen bonds that make up the dioxyanion hole, resulting in feasible energy barriers [Lind 2014]; 2-(2-fluoro-4-biphenyl)-2-methylmalonate -> (R)-2-methyl-2-(2-fluoro-4-biphenyl)propionate + CO2 [Gassmeyer 2016]; 2-(2-fluoro-4-biphenyl)-2-methylmalonate -> (S)-2-methyl-2-(2-fluoro-4-biphenyl)propionate + CO2 [Gassmeyer 2016]; (1-benzofuran-2-yl)(hydroxy)propanedioic acid + H+ -> (2R)-(1-benzofuran-2-yl)(hydroxy)acetic acid + CO2 (93% yield) [Lewin 2015]; (1-benzothiophen-5-yl)(hydroxy)propanedioic acid -> (2R)-(1-benzothiophen-5-yl)(hydroxy)acetic acid + CO2 [Lewin 2015]; (1-benzothiophen-6-yl)(hydroxy)propanedioic acid + H+ -> (2R)-(1-benzothiophen-6-yl)(hydroxy)acetic acid + CO2 (89% yield) [Lewin 2015]; (4,5-dimethylfuran-2-yl)(hydroxy)propanedioic acid + H+ -> (2R)-(4,5-dimethylfuran-2-yl)(hydroxy)acetic acid + CO2 (96% yield) [Lewin 2015]; (furan-2-yl)(hydroxy)propanedioic acid + H+ -> (2R)-(furan-2-yl)(hydroxy)acetic acid + CO2 (95% yield) [Lewin 2015]; 2-(furan-2-yl) malonic acid -> (furan-2-yl)acetic acid + CO2 [Lewin 2015]; hydroxy(4-methylfuran-2-yl)propanedioic acid + H+ -> (2R)-hydroxy(4-methylfuran-2-yl)acetic acid + CO2 (995% yield) [Lewin 2015]; hydroxy(5-methoxyfuran-2-yl)propanedioic acid + H+ -> (2R)-hydroxy(5-methoxyfuran-2-yl)acetic acid + CO2 (84% yield) [Lewin 2015]; hydroxy(5-methylfuran-2-yl)propanedioic acid + H+ -> (2R)-hydroxy(5-methylfuran-2-yl)acetic acid + CO2 (95% yield) [Lewin 2015]; hydroxy(phenyl)propanedioic acid + H+ -> hydroxy(phenyl)acetic acid + CO2 [Lewin 2015]; hydroxy(phenyl)propanedioic acid + H+ -> hydroxy(phenyl)acetic acid + CO2 (96% yield) [Lewin 2015]; hydroxy(pyridin-3-yl)propanedioic acid -> (2R)-hydroxy(pyridin-3-yl)acetic acid + CO2 [Lewin 2015]; hydroxy(pyridin-3-yl)propanedioic acid + H+ -> (2R)-hydroxy(pyridin-3-yl)acetic acid + CO2 (97% yield) [Lewin 2015]; hydroxy(thiophen-2-yl)propanedioic acid -> (2S)-hydroxy(thiophen-2-yl)acetic acid + CO2 [Lewin 2015]; hydroxy(thiophen-2-yl)propanedioic acid + H+ -> (2S)-hydroxy(thiophen-2-yl)acetic acid + CO2 (97% yield) [Lewin 2015]
Substrates and products in Bordetella bronchiseptica: the enzyme does not accept alpha,alpha-dialkyl malonic acids as substrates [Lewin 2015]
Cofactors in Bordetella bronchiseptica: AMDase does not require cofactors [Okrasa 2009]; cofactor-independent enzyme [Wong 2010]
Inhibitors (-) in Bordetella bronchiseptica: HgCl [Miyamoto 1992a]; HgCl2 [Miyamoto 1992a]; NEM [Miyamoto 1992a]; PbCl2 [Miyamoto 1992a]; SnCl2 [Miyamoto 1992a]; Sulfhydryl agents [Miyamoto 1992a]; alpha-Bromophenylacetic acid [Miyazaki 1997, Matoishi 2004]; 3-Fluorophenylmethanephosphonic acid [Kawasaki 1997]; benzylphosphonate (competitive inhibitor of AMDase) [Okrasa 2009]; benzylphosphonate [Lewin 2015]
Ki in Bordetella bronchiseptica: 5.2 mM for benzylphosphonate [Okrasa 2009]
KM in Bordetella bronchiseptica: 6.09 mM for 1-Naphthylmalonate [Miyamoto 1992a]; 8.32 mM for p-Chlorophenylmalonate [Miyamoto 1992a]; 8.89 mM for p-methylphenylmalonate [Miyamoto 1992a]; 9.36 mM for p-Methoxyphenylmalonate [Miyamoto 1992a]; 9.84 mM for m-Chlorophenylmalonate [Miyamoto 1992a]; 12.5 mM for alpha-Methyl-alpha(2-thienyl)malonate [Miyamoto 1992a]; 12.6 mM for o-Chlorophenylmalonate [Miyamoto 1992a]; 13.5 mM for p-Fluorophenylmalonate [Miyamoto 1992a]; 13.9 mM for Phenylmalonate [Miyamoto 1992a]; 19.4 mM for 2-Naphthylmalonate [Miyamoto 1992a]; 25.5 mM for alpha-methyl-alpha-phenylmalonate [Miyamoto 1992a]; 27.5 mM for o-Fluorophenylmalonate [Miyamoto 1992a]; 35.7 mM for m-Fluorophenylmalonate [Miyamoto 1992a]; 87.4 mM for 2-Thienylmalonate [Miyamoto 1992a]; 4.3 mM for alpha-phenylmalonate (mutant enzyme Cys101Ser) [Miyazaki 1997]; 4.9 mM for alpha-phenylmalonate (mutant enzyme Cys188Ser) [Miyazaki 1997]; 9.1 mM for alpha-phenylmalonate (mutant enzyme Cys171Ser) [Miyazaki 1997]; 11.5 mM for alpha-phenylmalonate (mutant enzyme Cys148Ser) [Miyazaki 1997]; 13.3 mM for alpha-phenylmalonate (wild-type enzyme) [Miyazaki 1997]; 12 mM for Phenylmalonate [Kawasaki 1997]; 0.43 mM for methyl(2-naphthyl)malonic acid (wild-type enzyme) [Ijima 2005]; 1.25 mM for methyl(2-naphthyl)malonic acid (mutant enzyme G74C/C188S) [Ijima 2005]; 1.26 mM for methyl(2-naphthyl)malonic acid (mutant enzyme C188S) [Ijima 2005]; 1.56 mM for methyl(2-naphthyl)malonic acid (mutant enzyme G74C) [Ijima 2005]; 5.03 mM for methyl(2-thienyl)malonic acid (mutant enzyme G74C/C188S) [Ijima 2005]; 6.24 mM for methyl(2-thienyl)malonic acid (mutant enzyme G74C) [Ijima 2005]; 12.5 mM for methyl(2-thienyl)malonic acid (wild-type enzyme) [Ijima 2005]; 14.5 mM for methyl(2-thienyl)malonic acid (mutant enzyme C188S) [Ijima 2005]; 0.43 mM for alpha-methyl-alpha-(beta-naphthyl)malonate (wild type enzyme, in 1 M Tris-HCl buffer (pH 8.5), at 35°C) [Terao 2006a]; 0.52 mM for alpha-methyl-alpha-(beta-naphthyl)malonate (mutant enzyme S36N, in 1 M Tris-HCl buffer (pH 8.5), at 35°C) [Terao 2006a]; 1.11 mM for alpha-methyl-alpha-(beta-naphthyl)malonate (mutant enzyme S36N/G74C/C188S, in 1 M Tris-HCl buffer (pH 8.5), at 35°C) [Terao 2006a]; 1.25 mM for alpha-methyl-alpha-(beta-naphthyl)malonate (mutant enzyme G74C/C188S, in 1 M Tris-HCl buffer (pH 8.5), at 35°C) [Terao 2006a]; 3.51 mM for alpha-methyl-alpha-(alpha-thienyl)malonate (mutant enzyme S36N/G74C/C188S, in 1 M Tris-HCl buffer (pH 8.5), at 35°C) [Terao 2006a]
KM in Bordetella bronchiseptica: 5.03 mM for alpha-methyl-alpha-(alpha-thienyl)malonate (mutant enzyme G74C/C188S, in 1 M Tris-HCl buffer (pH 8.5), at 35°C) [Terao 2006a]; 12.5 mM for alpha-methyl-alpha-(alpha-thienyl)malonate (wild type enzyme, in 1 M Tris-HCl buffer (pH 8.5), at 35°C) [Terao 2006a]; 14.3 mM for alpha-methyl-alpha-(alpha-thienyl)malonate (mutant enzyme S36N, in 1 M Tris-HCl buffer (pH 8.5), at 35°C) [Terao 2006a]; 0.43 mM for alpha-methyl-alpha-(beta-naphthyl)malonate (wild type enzyme, in 1 M Tris-HCl buffer pH 8.5, at 37°C) [Terao 2007b]; 0.51 mM for alpha-methyl-alpha-(beta-naphthyl)malonate (mutant enzyme S71C/C188S, in 1 M Tris-HCl buffer pH 8.5, at 37°C) [Terao 2007b]; 1.01 mM for alpha-methyl-alpha-(alpha-thienyl)malonate (mutant enzyme S71C/C188S, in 1 M Tris-HCl buffer pH 8.5, at 37°C) [Terao 2007b]; 1.25 mM for alpha-methyl-alpha-(beta-naphthyl)malonate (mutant enzyme G74C/S188S, in 1 M Tris-HCl buffer pH 8.5, at 37°C) [Terao 2007b]; 5.03 mM for alpha-methyl-alpha-(alpha-thienyl)malonate (mutant enzyme G74C/C188S, in 1 M Tris-HCl buffer pH 8.5, at 37°C) [Terao 2007b]; 12.5 mM for alpha-methyl-alpha-(alpha-thienyl)malonate (wild type enzyme, in 1 M Tris-HCl buffer pH 8.5, at 37°C) [Terao 2007b]; 10 mM for Phenylmalonate [Okrasa 2008]; 10.7 mM for Phenylmalonate [Okrasa 2008]; 26.9 mM for 2-methyl-2-phenylmalonate [Okrasa 2008]; 0.3 mM for Phenylmalonate (mutant enzyme M159V) [Okrasa 2009]; 0.43 mM for Phenylmalonate (mutant enzyme M159G) [Okrasa 2009]; 0.8 mM for 2-vinyl-2-methylmalonic acid (mutant enzyme G190A) [Okrasa 2009]; 3.5 mM for methyl(2-methylprop-1-en-1-yl)propanedioic acid (wild type enzyme) [Okrasa 2009]; 3.5 mM for Phenylmalonate (mutant enzyme P14V/P15G) [Okrasa 2009]; 4.1 mM for 2-hydroxy-2-phenylmalonic acid (mutant enzyme M159C) [Okrasa 2009]; 5 mM for Phenylmalonate (mutant enzyme M159S) [Okrasa 2009]; 7.3 mM for hydroxy(2-methylprop-1-en-1-yl)propanedioic acid (wild type enzyme) [Okrasa 2009]; 7.8 mM for 2-vinyl-2-methylmalonic acid (wild type enzyme) [Okrasa 2009]; 9.1 mM for hydroxy[(1E)-prop-1-en-1-yl]propanedioic acid (wild type enzyme) [Okrasa 2009]; 10.7 mM for Phenylmalonate (wild type enzyme) [Okrasa 2009]; 12.1 mM for Phenylmalonate (mutant enzyme M159C) [Okrasa 2009]; 12.8 mM for methyl[(1E)-prop-1-en-1-yl]propanedioic acid (wild type enzyme) [Okrasa 2009]; 14.3 mM for 2-hydroxy-2-phenylmalonic acid (mutant enzyme G190S/P14V/P15G) [Okrasa 2009]; 14.4 mM for (1E)-but-1-en-1-yl(methyl)propanedioic acid (wild type enzyme) [Okrasa 2009]
KM in Bordetella bronchiseptica: 15.3 mM for 2-hydroxy-2-phenylmalonic acid (mutant enzyme P14V/P15G) [Okrasa 2009]; 26.9 mM for methyl(phenyl)propanedioic acid (wild type enzyme) [Okrasa 2009]; 30.2 mM for 2-hydroxy-2-phenylmalonic acid (wild type enzyme) [Okrasa 2009]; 9.9 mM for 2-phenyl-2-methylmalonate (ybbR-tagged AMDase, in Tris buffer (0.1 M, pH 8)) [Wong 2010]; 10.7 mM for 2-phenyl-2-methylmalonate (wild type enzyme, in MOPS buffer (5-10 mM, pH 7.2)) [Wong 2010]; 3.3 mM for 2-phenylmalonate (mutant enzyme G74C/C188G, pH and temperature not specified in the publication) [Miyauchi 2011]; 4.6 mM for 2-phenylmalonate (mutant enzyme Y48F/G74C/M159L/C188G, pH and temperature not specified in the publication) [Miyauchi 2011]; 5.1 mM for 2-phenylmalonate (wild type enzyme, pH and temperature not specified in the publication) [Miyauchi 2011]; 5.9 mM for 2-phenylmalonate (mutant enzyme G74C/M159L/C188G, pH and temperature not specified in the publication) [Miyauchi 2011]; 7.1 mM for 2-phenylmalonate (mutant enzyme Y48F/G74C/C188G, pH and temperature not specified in the publication) [Miyauchi 2011]; 7.5 mM for 2-phenylmalonate (mutant enzyme G74C/C188S, pH and temperature not specified in the publication) [Miyauchi 2011]; 10.4 mM for 2-aryl-2-methylmalonate (mutant enzyme G74C, pH and temperature not specified in the publication) [Kourist 2011]; 11.4 mM for 2-aryl-2-methylmalonate (mutant enzyme G74C/V43A, pH and temperature not specified in the publication) [Kourist 2011]; 18.3 mM for 2-aryl-2-methylmalonate (mutant enzyme G74C/M159L, pH and temperature not specified in the publication) [Kourist 2011]; 0.82 mM for (1-benzothiophen-5-yl)(hydroxy)propanedioic acid (mutant M159V, pH not specified in the publication, temperature not specified in the publication) [Lewin 2015]; 2.1 mM for (1-benzothiophen-5-yl)(hydroxy)propanedioic acid (mutant P14V/P15G, pH not specified in the publication, temperature not specified in the publication) [Lewin 2015]; 2.2 mM for hydroxy(thiophen-2-yl)propanedioic acid (mutant P14V/P15G, pH not specified in the publication, temperature not specified in the publication) [Lewin 2015]; 3.1 mM for (1-benzothiophen-6-yl)(hydroxy)propanedioic acid (wild type enzyme, pH and temperature not specified in the publication) [Lewin 2015]; 3.1 mM for (1-benzothiophen-5-yl)(hydroxy)propanedioic acid (wild-type, pH not specified in the publication, temperature not specified in the publication) [Lewin 2015]; 3.5 mM for hydroxy(thiophen-2-yl)propanedioic acid (mutant M159V, pH not specified in the publication, temperature not specified in the publication) [Lewin 2015]
KM in Bordetella bronchiseptica: 4.3 mM for hydroxy(thiophen-2-yl)propanedioic acid (wild type enzyme, pH and temperature not specified in the publication) [Lewin 2015]; 4.3 mM for hydroxy(thiophen-2-yl)propanedioic acid (wild-type, pH not specified in the publication, temperature not specified in the publication) [Lewin 2015]; 6.4 mM for hydroxy(pyridin-3-yl)propanedioic acid (wild type enzyme, pH and temperature not specified in the publication) [Lewin 2015]; 6.4 mM for hydroxy(pyridin-3-yl)propanedioic acid (wild-type, pH not specified in the publication, temperature not specified in the publication) [Lewin 2015]; 7.3 mM for hydroxy(pyridin-3-yl)propanedioic acid (mutant M159V, pH not specified in the publication, temperature not specified in the publication) [Lewin 2015]; 8.2 mM for (1-benzofuran-2-yl)(hydroxy)propanedioic acid (wild type enzyme, pH and temperature not specified in the publication) [Lewin 2015]; 8.6 mM for (furan-2-yl)(hydroxy)propanedioic acid (wild type enzyme, pH and temperature not specified in the publication) [Lewin 2015]; 9.8 mM for hydroxy(5-methylfuran-2-yl)propanedioic acid (wild type enzyme, pH and temperature not specified in the publication) [Lewin 2015]; 10.1 mM for 2-(furan-2-yl) malonic acid (wild-type, pH not specified in the publication, temperature not specified in the publication) [Lewin 2015]; 12.7 mM for (4,5-dimethylfuran-2-yl)(hydroxy)propanedioic acid (wild type enzyme, pH and temperature not specified in the publication) [Lewin 2015]; 13 mM for hydroxy(pyridin-3-yl)propanedioic acid (mutant P14V/P15G, pH not specified in the publication, temperature not specified in the publication) [Lewin 2015]; 13.3 mM for hydroxy(4-methylfuran-2-yl)propanedioic acid (wild type enzyme, pH and temperature not specified in the publication) [Lewin 2015]; 16.1 mM for hydroxy(5-methoxyfuran-2-yl)propanedioic acid (wild type enzyme, pH and temperature not specified in the publication) [Lewin 2015]; 30.2 mM for hydroxy(phenyl)propanedioic acid (wild type enzyme, pH and temperature not specified in the publication) [Lewin 2015]
kcat in Bordetella bronchiseptica: 29.8 s-1 for alpha-methyl-alpha-phenylmalonate [Miyamoto 1992a]; 92 s-1 for p-Methoxyphenylmalonate [Miyamoto 1992a]; 125 s-1 for p-methylphenylmalonate [Miyamoto 1992a]; 195 s-1 for p-Fluorophenylmalonate [Miyamoto 1992a]; 200 s-1 for alpha-Methyl-alpha(2-thienyl)malonate [Miyamoto 1992a]; 353 s-1 for Phenylmalonate [Miyamoto 1992a]; 576 s-1 for 1-Naphthylmalonate [Miyamoto 1992a]; 666 s-1 for o-Fluorophenylmalonate [Miyamoto 1992a]; 782 s-1 for p-Chlorophenylmalonate [Miyamoto 1992a]; 1090 s-1 for o-Chlorophenylmalonate [Miyamoto 1992a]; 1420 s-1 for m-Chlorophenylmalonate [Miyamoto 1992a]; 1730 s-1 for 2-Naphthylmalonate [Miyamoto 1992a]; 2180 s-1 for m-Fluorophenylmalonate [Miyamoto 1992a]; 5320 s-1 for 2-Thienylmalonate [Miyamoto 1992a]; 0.62 s-1 for alpha-phenylmalonate (mutant enzyme Cys188Ser) [Miyazaki 1997]; 62.3 s-1 for alpha-phenylmalonate (mutant enzyme Cys171Ser) [Miyazaki 1997]; 100 s-1 for alpha-phenylmalonate (mutant enzyme Cys148Ser) [Miyazaki 1997]; 248 s-1 for alpha-phenylmalonate (mutant enzyme Cys101Ser) [Miyazaki 1997]; 366 s-1 for alpha-phenylmalonate (wild-type enzyme) [Miyazaki 1997]; 0.12 s-1 for methyl(2-naphthyl)malonic acid (mutant enzyme G74C/C188S) [Ijima 2005]; 0.34 s-1 for methyl(2-thienyl)malonic acid (mutant enzyme G74C/C188S) [Ijima 2005]; 0.5 s-1 for methyl(2-naphthyl)malonic acid (mutant enzyme G74C) [Ijima 2005]; 0.79 s-1 for methyl(2-thienyl)malonic acid (mutant enzyme G74C) [Ijima 2005]; 1.63 s-1 for methyl(2-thienyl)malonic acid (mutant enzyme C188S) [Ijima 2005]; 2.54 s-1 for methyl(2-naphthyl)malonic acid (mutant enzyme C188S) [Ijima 2005]; 31 s-1 for methyl(2-naphthyl)malonic acid (wild-type enzyme) [Ijima 2005]; 200 s-1 for methyl(2-thienyl)malonic acid (wild-type enzyme) [Ijima 2005]; 0.12 s-1 for alpha-methyl-alpha-(beta-naphthyl)malonate (mutant enzyme G74C/C188S, in 1 M Tris-HCl buffer (pH 8.5), at 35°C) [Terao 2006a]; 0.34 s-1 for alpha-methyl-alpha-(alpha-thienyl)malonate (mutant enzyme G74C/C188S, in 1 M Tris-HCl buffer (pH 8.5), at 35°C) [Terao 2006a]; 1.14 s-1 for alpha-methyl-alpha-(beta-naphthyl)malonate (mutant enzyme S36N/G74C/C188S, in 1 M Tris-HCl buffer (pH 8.5), at 35°C) [Terao 2006a]; 3.09 s-1 for alpha-methyl-alpha-(alpha-thienyl)malonate (mutant enzyme S36N/G74C/C188S, in 1 M Tris-HCl buffer (pH 8.5), at 35°C) [Terao 2006a]; 3.7 s-1 for alpha-methyl-alpha-(beta-naphthyl)malonate (mutant enzyme S36N, in 1 M Tris-HCl buffer (pH 8.5), at 35°C) [Terao 2006a]; 18.9 s-1 for alpha-methyl-alpha-(alpha-thienyl)malonate (mutant enzyme S36N, in 1 M Tris-HCl buffer (pH 8.5), at 35°C) [Terao 2006a]
kcat in Bordetella bronchiseptica: 30.9 s-1 for alpha-methyl-alpha-(beta-naphthyl)malonate (wild type enzyme, in 1 M Tris-HCl buffer (pH 8.5), at 35°C) [Terao 2006a]; 200 s-1 for alpha-methyl-alpha-(alpha-thienyl)malonate (wild type enzyme, in 1 M Tris-HCl buffer (pH 8.5), at 35°C) [Terao 2006a]; 0.05 s-1 for alpha-methyl-alpha-(beta-naphthyl)malonate (mutant enzyme S71C/C188S, in 1 M Tris-HCl buffer pH 8.5, at 37°C) [Terao 2007b]; 0.08 s-1 for alpha-methyl-alpha-(alpha-thienyl)malonate (mutant enzyme S71C/C188S, in 1 M Tris-HCl buffer pH 8.5, at 37°C) [Terao 2007b]; 0.12 s-1 for alpha-methyl-alpha-(beta-naphthyl)malonate (mutant enzyme G74C/S188S, in 1 M Tris-HCl buffer pH 8.5, at 37°C) [Terao 2007b]; 0.34 s-1 for alpha-methyl-alpha-(alpha-thienyl)malonate (mutant enzyme G74C/C188S, in 1 M Tris-HCl buffer pH 8.5, at 37°C) [Terao 2007b]; 30.9 s-1 for alpha-methyl-alpha-(beta-naphthyl)malonate (wild type enzyme, in 1 M Tris-HCl buffer pH 8.5, at 37°C) [Terao 2007b]; 200 s-1 for alpha-methyl-alpha-(alpha-thienyl)malonate (wild type enzyme, in 1 M Tris-HCl buffer pH 8.5, at 37°C) [Terao 2007b]; 12.4 s-1 for Phenylmalonate [Okrasa 2008]; 279 s-1 for 2-methyl-2-phenylmalonate [Okrasa 2008]; 316 s-1 for Phenylmalonate [Okrasa 2008]; 5.2 s-1 for methyl(2-methylprop-1-en-1-yl)propanedioic acid (wild type enzyme) [Okrasa 2009]; 20.7 s-1 for hydroxy(2-methylprop-1-en-1-yl)propanedioic acid (wild type enzyme) [Okrasa 2009]; 20.8 s-1 for 2-vinyl-2-methylmalonic acid (mutant enzyme G190A) [Okrasa 2009]; 23.4 s-1 for 2-hydroxy-2-phenylmalonic acid (mutant enzyme M159C) [Okrasa 2009]; 23.9 s-1 for (1E)-but-1-en-1-yl(methyl)propanedioic acid (wild type enzyme) [Okrasa 2009]; 42.8 s-1 for 2-vinyl-2-methylmalonic acid (wild type enzyme) [Okrasa 2009]; 46.2 s-1 for methyl[(1E)-prop-1-en-1-yl]propanedioic acid (wild type enzyme) [Okrasa 2009]; 47.6 s-1 for hydroxy[(1E)-prop-1-en-1-yl]propanedioic acid (wild type enzyme) [Okrasa 2009]; 94.4 s-1 for 2-hydroxy-2-phenylmalonic acid (mutant enzyme G190S/P14V/P15G) [Okrasa 2009]; 99.8 s-1 for 2-hydroxy-2-phenylmalonic acid (mutant enzyme P14V/P15G) [Okrasa 2009]; 101 s-1 for 2-hydroxy-2-phenylmalonic acid (wild type enzyme) [Okrasa 2009]; 246 s-1 for Phenylmalonate (mutant enzyme M159G) [Okrasa 2009]; 279 s-1 for methyl(phenyl)propanedioic acid (wild type enzyme) [Okrasa 2009]; 316 s-1 for Phenylmalonate (wild type enzyme) [Okrasa 2009]; 386 s-1 for Phenylmalonate (mutant enzyme M159S) [Okrasa 2009]; 450 s-1 for Phenylmalonate (mutant enzyme M159V) [Okrasa 2009]
kcat in Bordetella bronchiseptica: 489 s-1 for Phenylmalonate (mutant enzyme M159C) [Okrasa 2009]; 1143 s-1 for Phenylmalonate (mutant enzyme P14V/P15G) [Okrasa 2009]; 316 s-1 for 2-phenyl-2-methylmalonate (wild type enzyme, in MOPS buffer (5-10 mM, pH 7.2)) [Wong 2010]; 358 s-1 for 2-phenyl-2-methylmalonate (ybbR-tagged AMDase, in Tris buffer (0.1 M, pH 8)) [Wong 2010]; 0.02 s-1 for 2-phenylmalonate (mutant enzyme G74C/C188S, pH and temperature not specified in the publication) [Miyauchi 2011]; 0.05 s-1 for 2-phenylmalonate (mutant enzyme G74C/C188G, pH and temperature not specified in the publication) [Miyauchi 2011]; 0.44 s-1 for 2-phenylmalonate (mutant enzyme Y48F/G74C/C188G, pH and temperature not specified in the publication) [Miyauchi 2011]; 3.3 s-1 for 2-phenylmalonate (mutant enzyme G74C/M159L/C188G, pH and temperature not specified in the publication) [Miyauchi 2011]; 11 s-1 for 2-phenylmalonate (mutant enzyme Y48F/G74C/M159L/C188G, pH and temperature not specified in the publication) [Miyauchi 2011]; 260 s-1 for 2-phenylmalonate (wild type enzyme, pH and temperature not specified in the publication) [Miyauchi 2011]; 0.022 s-1 for 2-aryl-2-methylmalonate (mutant enzyme G74C/V43A, pH and temperature not specified in the publication) [Kourist 2011]; 0.063 s-1 for 2-aryl-2-methylmalonate (mutant enzyme G74C/M159L, pH and temperature not specified in the publication) [Kourist 2011]; 0.27 s-1 for 2-aryl-2-methylmalonate (mutant enzyme G74C, pH and temperature not specified in the publication) [Kourist 2011]; 12.4 s-1 for (4,5-dimethylfuran-2-yl)(hydroxy)propanedioic acid (wild type enzyme, pH and temperature not specified in the publication) [Lewin 2015]; 30.5 s-1 for hydroxy(5-methoxyfuran-2-yl)propanedioic acid (wild type enzyme, pH and temperature not specified in the publication) [Lewin 2015]; 34 s-1 for hydroxy(thiophen-2-yl)propanedioic acid (mutant P14V/P15G, pH not specified in the publication, temperature not specified in the publication) [Lewin 2015]; 37.1 s-1 for hydroxy(5-methylfuran-2-yl)propanedioic acid (wild type enzyme, pH and temperature not specified in the publication) [Lewin 2015]; 42.2 s-1 for hydroxy(pyridin-3-yl)propanedioic acid (mutant P14V/P15G, pH not specified in the publication, temperature not specified in the publication) [Lewin 2015]; 42.4 s-1 for hydroxy(4-methylfuran-2-yl)propanedioic acid (wild type enzyme, pH and temperature not specified in the publication) [Lewin 2015]; 54.8 s-1 for (1-benzothiophen-5-yl)(hydroxy)propanedioic acid (mutant M159V, pH not specified in the publication, temperature not specified in the publication) [Lewin 2015]
kcat in Bordetella bronchiseptica: 61.9 s-1 for (furan-2-yl)(hydroxy)propanedioic acid (wild type enzyme, pH and temperature not specified in the publication) [Lewin 2015]; 68.5 s-1 for (1-benzothiophen-5-yl)(hydroxy)propanedioic acid (mutant P14V/P15G, pH not specified in the publication, temperature not specified in the publication) [Lewin 2015]; 79.3 s-1 for hydroxy(thiophen-2-yl)propanedioic acid (mutant M159V, pH not specified in the publication, temperature not specified in the publication) [Lewin 2015]; 86.4 s-1 for hydroxy(pyridin-3-yl)propanedioic acid (mutant M159V, pH not specified in the publication, temperature not specified in the publication) [Lewin 2015]; 101 s-1 for hydroxy(phenyl)propanedioic acid (wild type enzyme, pH and temperature not specified in the publication) [Lewin 2015]; 147.7 s-1 for (1-benzothiophen-6-yl)(hydroxy)propanedioic acid (wild type enzyme, pH and temperature not specified in the publication) [Lewin 2015]; 147.7 s-1 for (1-benzothiophen-5-yl)(hydroxy)propanedioic acid (wild-type, pH not specified in the publication, temperature not specified in the publication) [Lewin 2015]; 165.9 s-1 for hydroxy(thiophen-2-yl)propanedioic acid (wild type enzyme, pH and temperature not specified in the publication) [Lewin 2015]; 165.9 s-1 for hydroxy(thiophen-2-yl)propanedioic acid (wild-type, pH not specified in the publication, temperature not specified in the publication) [Lewin 2015]; 224.8 s-1 for hydroxy(pyridin-3-yl)propanedioic acid (wild type enzyme, pH and temperature not specified in the publication) [Lewin 2015]; 224.8 s-1 for hydroxy(pyridin-3-yl)propanedioic acid (wild-type, pH not specified in the publication, temperature not specified in the publication) [Lewin 2015]; 277.9 s-1 for (1-benzofuran-2-yl)(hydroxy)propanedioic acid (wild type enzyme, pH and temperature not specified in the publication) [Lewin 2015]

References:
[Miyamoto 1992a] Miyamoto, K.; Ohta, H. Purification and properties of a novel acylmalonate decarboxylase from Alcaligenes bronchisepticus KU 1201 (1992), Eur. J. Biochem., 210, 475-481.
[Miyamoto 1992b] Miyamoto, K.; Ohta, H. Cloning and heterologous expression of a novel arylmalonate decarboxylase gene from Alcaligenes bronchisepticus KU 1201 (1992), Appl. Microbiol. Biotechnol., 38, 234-248.
[Miyazaki 1997] Miyazaki, M.; Kakidani, H.; Hanzawa, S.; Ohta, H. Cysteine 188 revealed as being critical for the enzyme acticity of arylmalonate decarboxylase by site-directed mutagenesis (1997), Biol. Chem. Soc. Jpn., 70, 2765-2769.
[Kawasaki 1997] Kawasaki, T.; Saito, K.; Ohta, H. The mode of substrate-recognition mechanism of arylmalonate decarboxylase (1997), Chem. Lett., 4, 351-352.
[Fukuyama 1999] Fukuyama, Y.; Matoishi, K.; Iwasaki, M.; Takizawa, E.; Miyazaki, M.; Ohta, H.; Hanzawa, S.; Kakidani, H.; Sugai, T. Preparative-scale Enzyme-catalyzed Synthesis of (R)-?-Fluorophenylacetic Acid. (1999), Biosci. Biotechnol. Biochem., 63, 1664-1666.
[Terao 2003] Terao, Y.; Ijima, Y.; Kakidani, H.; Ohta, H. Enzymatic synthesis of (R)-flurbiprofen (2003), Bull. Chem. Soc. JPN, 76, 2395-2397.
[Matoishi 2000] Matoishi, K.; Kakidani, H.; Suzuki, M.; Sugai, T.; Ohta, H.; Hanzawa, S. The first synthesis of both enantiomers of [alpha-2H]phenylacetic acid in high enantiomeric excess (2000), Chem. Commun. (Camb.), 2000, 1519-1520.
[Ijima 2005] Ijima, Y.; Matoishi, K.; Terao, Y.; Doi, N.; Yanagawa, H.; Ohta, H. Inversion of enantioselectivity of asymmetric biocatalytic decarboxylation by site-directed mutagenesis based on the reaction mechanism (2005), Chem. Commun. (Camb.), 2005, 877-879.
[Matoishi 2004] Matoishi, K.; Ueda, M.; Miyamoto, K.; Ohta, H. Mechanism of asymmetric decarboxylation of alpha-aryl-alpha-methylmalonate catalyzed by arylmalonate decarboxylase originated from Alcaligenes bronchisepticus (2004), J. Mol. Catal. B, 27, 161-168.
[Terao 2006a] Terao, Y.; Miyamoto, K.; Ohta, H. Improvement of the activity of arylmalonate decarboxylase by random mutagenesis (2006), Appl. Microbiol. Biotechnol., 73, 647-653.
[Terao 2006b] Terao, Y.; Miyamoto, K.; Ohta, H. Introduction of single mutation changes arylmalonate decarboxylase to racemase (2006), Chem. Commun. (Camb. ), 34, 3600-3602.
[Terao 2007a] Terao, Y.; Miyamoto, K.; Ohta, H. The aldol type reaction catalyzed by arylmalonate decarboxylase - a decarboxylase can catalyze an entirely different reaction, aldol reaction - (2007), Chem. Lett., 36, 420-421.
[Miyamoto 2007a] Miyamoto, K.; Tsutsumi, T.; Terao, Y.; Ohta, H. Stereochemistry of decarboxylation of arylmalonate catalyzed by mutant enzymes (2007), Chem. Lett., 36, 656-657.
[Terao 2007b] Terao, Y.; Ijima, Y.; Miyamoto, K.; Ohta, H. Inversion of enantioselectivity of arylmalonate decarboxylase via site-directed mutation based on the proposed reaction mechanism (2007), J. Mol. Catal. B, 45, 15-20.
[Nakasako 2008] Nakasako, M.; Obata, R.; Okubo, R.; Nakayama, S.; Miyamoto, K.; Ohta, H. Crystallization and preliminary X-ray diffraction experiments of arylmalonate decarboxylase from Alcaligenes bronchisepticus (2008), Acta Crystallogr. Sect. F, 64, 610-613.
[Tamura 2008] Tamura, K.; Terao, Y.; Miyamoto, K.; Ohta, H. Asymmetric decarboxylation of alpha -hydroxy- and alpha -amino-alpha -phenylmalonate catalyzed by arylmalonate decarboxylase from Alcaligenes bronchisepticus (2008), Biocatal. Biotransform., 26, 253-257.
[Okrasa 2008] Okrasa, K.; Levy, C.; Hauer, B.; Baudendistel, N.; Leys, D.; Micklefield, J. Structure and mechanism of an unusual malonate decarboxylase and related racemases (2008), Chem. Eur. J., 14, 6609-6613.
[Kuettner 2008] Kuettner, E.B.; Keim, A.; Kircher, M.; Rosmus, S.; Straeter, N. Active-site mobility revealed by the crystal structure of arylmalonate decarboxylase from Bordetella bronchiseptica (2008), J. Mol. Biol., 377, 386-394.
[Okrasa 2009] Okrasa, K.; Levy, C.; Wilding, M.; Goodall, M.; Baudendistel, N.; Hauer, B.; Leys, D.; Micklefield, J. Structure-guided directed evolution of alkenyl and arylmalonate decarboxylases (2009), Angew. Chem. Int. Ed. Engl., 48, 7691-7694.
[Obata 2010] Obata, R.; Nakasako, M. Structural basis for inverting the enantioselectivity of arylmalonate decarboxylase revealed by the structural analysis of the Gly74Cys/Cys188Ser mutant in the liganded form (2010), Biochemistry, 49, 1963-1969.
[Wong 2010] Wong, L.S.; Okrasa, K.; Micklefield, J. Site-selective immobilisation of functional enzymes on to polystyrene nanoparticles (2010), Org. Biomol. Chem., 8, 782-787.
[Miyauchi 2011] Miyauchi, Y.; Kourist, R.; Uemura, D.; Miyamoto, K. Dramatically improved catalytic activity of an artificial (S)-selective arylmalonate decarboxylase by structure-guided directed evolution (2011), Chem. Commun. (Camb. ), 47, 7503-7505.
[Kourist 2011] Kourist, R.; Miyauchi, Y.; Uemura, D.; Miyamoto, K. Engineering the promiscuous racemase activity of an arylmalonate decarboxylase (2011), Chemistry, 17, 557-563.
[Lind 2014] Lind, M.; Himo, F. Theoretical study of reaction mechanism and stereoselectivity of arylmalonate decarboxylase (2014), ACS Catal., 4, 4153-4160 .
[Gassmeyer 2016] Gassmeyer, S.; Wetzig, J.; Mügge, C.; Assmann, M.; Enoki, J.; Hilterhaus, L.; Zuhse, R.; Miyamoto, K.; Liese, A.; Kourist, R. Arylmalonate decarboxylase-catalyzed asymmetric synthesis of both enantiomers of optically pure flurbiprofen (2016), ChemCatChem, 8, 916-921 .
[Lewin 2015] Lewin, R.; Goodall, M.; Thompson, M.L.; Leigh, J.; Breuer, M.; Baldenius, K.; Micklefield, J. Enzymatic enantioselective decarboxylative protonation of heteroaryl malonates (2015), Chemistry, 21, 6557-6563 .
[Assmann 2017] Assmann, M.; Muegge, C.; Gassmeyer, S.K.; Enoki, J.; Hilterhaus, L.; Kourist, R.; Liese, A.; Kara, S. Improvement of the process stability of arylmalonate decarboxylase by immobilization for biocatalytic profen synthesis (2017), Front. Microbiol., 8, 448 .